Hepatocyte
Rostock disease maps (immune cells, liver, lysosome). Organism: Homo sapiens.

Interactions:
- glycin => glycin [Hepatocyte] (transport)
- glycin [Hepatocyte] => gaa [Hepatocyte] + ornithine [Hepatocyte] + arginine [Hepatocyte] (catalysed by GATM [Hepatocyte]; PMID 9218780, 17928413)
- glycin [Hepatocyte] activates creatine [Hepatocyte] (PMID 30604177)
- arginine [Hepatocyte] => citrulline [Hepatocyte] + no [Hepatocyte] (catalysed by NOS [Hepatocyte]; PMID 21890489)
- arginine [Hepatocyte] => urea [Hepatocyte] + ornithine [Hepatocyte] (catalysed by urea cycle enzymes (ARG:OTC) {family} [Hepatocyte]; PMID 11898853)
- arginine [Hepatocyte] activates creatine [Hepatocyte] (PMID 8651275)
- citrulline [Hepatocyte] => arginine [Hepatocyte] (PMID 32140997)
- ornithine [Hepatocyte] activates citrulline [Hepatocyte] (PMID 30194362, 29895729)
- carbomyl phosphate [Hepatocyte] + ornithine [Hepatocyte] => citrulline [Hepatocyte] (association; PMID 30194362, 29895729)
- urea [Hepatocyte] => urea
- creatine [Hepatocyte] => creatine (PMID 30604177)
- gaa [Hepatocyte] => creatine [Hepatocyte] (PMID 10893433)
- methionine => methionine [Hepatocyte]
- methionine [Hepatocyte] activates creatine [Hepatocyte] (PMID 30604177)
- glutamine => glutamine [Hepatocyte] (transport; PMID 30360490)
- glutamine [Hepatocyte] inhibits GLUL [Hepatocyte] (PMID 17368308)
- glutamine [Hepatocyte] => glutamate [Hepatocyte] + nh4+ [Hepatocyte] (catalysed by GLS2 [Hepatocyte]; PMID 26626635)
- glutamate [Hepatocyte] => glutamine [Hepatocyte] (catalysed by GLUL [Hepatocyte]; PMID 17368308)
- nh4+ [Hepatocyte] => nh4+ (transport)
- nh4+ [Hepatocyte] activates urea cycle enzymes (ARG:OTC) {family} [Hepatocyte] (PMID 30194362)
- nh4+ [Hepatocyte] => carbomyl phosphate [Hepatocyte] (catalysed by OTC; PMID 30194362)
- nh4+ [Hepatocyte] activates GLS2 [Hepatocyte] (PMID 30360490)
- nh4+ activates hyperammonemia
- glutamate [Hepatocyte] => alphakg [Hepatocyte] + nh4+ [Hepatocyte] (catalysed by GLUD1 [Hepatocyte]; PMID 30360490)
- glutamate [Hepatocyte] => n-acetylglutamate [Hepatocyte] (PMID 30360490)
- alanine [Hepatocyte] + alphakg [Hepatocyte] => pyruvate [Hepatocyte] + glutamate [Hepatocyte] (catalysed by plp [Hepatocyte] and GPT [Hepatocyte]; PMID 31545302)
- pyruvate [Hepatocyte] inhibits glycolysis regulation [Hepatocyte]
- pyruvate [Hepatocyte] + tpp [Hepatocyte] => acetyl-coa [Hepatocyte Mitochondrium] + atp [Hepatocyte] (catalysed by PDH [Hepatocyte]; PMID 29234200)
- pyruvate [Hepatocyte] + atp [Hepatocyte] => glucose [Hepatocyte] (catalysed by gluconeogenesis regulation [Hepatocyte]; PMID 31545302)
- glucose [Hepatocyte] => pyruvate [Hepatocyte] + atp [Hepatocyte] + glycerol-3-phosphate [Hepatocyte] (catalysed by glycolysis regulation [Hepatocyte]; PMID 30016852)
- acyl-coa [Hepatocyte] + glycerol-3-phosphate [Hepatocyte] => TAG [Hepatocyte] (catalysed by DGAT1 [Hepatocyte] and AGPAT1 [Hepatocyte] and GPAT1 [Hepatocyte]; inhibited by LEPR [Hepatocyte])
- TAG [Hepatocyte] + APOB [Hepatocyte ER] => vldl (TAG:APOB) [Hepatocyte ER] (catalysed by vldl production [Hepatocyte] and MTTP [Hepatocyte]; tags:probabilistic,consumption=1; PMID 34532996, 18927507)
- vldl (TAG:APOB) [Hepatocyte ER] => vldl1 (TAG:APOB) (transport; catalysed by TM6SF2 [Hepatocyte ER]; PMID 34532996)
- vldl (TAG:APOB) [Hepatocyte ER] => TAG [Hepatocyte] (inhibited by TM6SF2 [Hepatocyte ER])
- vldl1 (TAG:APOB) + APOE => vldl2 (APOE:APOB:TAG) (association)
- vldl2 (APOE:APOB:TAG) => vldl-remnant (APOE:APOB:fats (TAG:Cholesterol:cholesterol esters) {family})
- glycerol [Hepatocyte] + atp [Hepatocyte] => glycerol-3-phosphate [Hepatocyte] (catalysed by GK [Hepatocyte])
- atp [Hepatocyte] inhibits aa usage regulation [Hepatocyte] (PMID 24692138)
- atp [Hepatocyte] activates glycogen synthesis regulation [Hepatocyte] (PMID 24692138)
- atp [Hepatocyte] inhibits PDH [Hepatocyte] (PMID 29059435)
- atp [Hepatocyte] inhibits glycolysis regulation [Hepatocyte] (PMID 26964834)
- acetyl-coa [Hepatocyte Mitochondrium] + atp [Hepatocyte] => keton bodies (acetoacetate:β-Hydroxybutyrat) {family} [Hepatocyte] (catalysed by ketogenesis regulation [Hepatocyte]; PMID 21641554)
- ketogenic aminoacids (leucine:lysine:isoleucin:tryptophan:phenylalanin:tyrosin) {family} [Hepatocyte] + tpp [Hepatocyte] => acetyl-coa [Hepatocyte Mitochondrium] (catalysed by aa usage regulation [Hepatocyte]; PMID 27861911)
- acetyl-coa [Hepatocyte Mitochondrium] + oxalacetate [Hepatocyte Mitochondrium] + h2o [Hepatocyte Mitochondrium] => citrate [Hepatocyte Mitochondrium] + coa [Hepatocyte Mitochondrium] (catalysed by CS [Hepatocyte Mitochondrium])
- acetyl-coa [Hepatocyte Mitochondrium] inhibits beta oxidation regulation [Hepatocyte Mitochondrium]
- acetyl-coa [Hepatocyte Mitochondrium] inhibits PDH [Hepatocyte] (PMID 4549980)
- 3-ketoacyl-coa [Hepatocyte Mitochondrium] + coa [Hepatocyte Mitochondrium] => acyl-coa [Hepatocyte Mitochondrium] + acetyl-coa [Hepatocyte Mitochondrium] (cleavage; catalysed by 3-ketoacyl-thiolase (ACAA2:ACAA1) {Family} [Hepatocyte Mitochondrium])
- acylcarnitin [Hepatocyte Mitochondrium] + coa [Hepatocyte Mitochondrium] => acyl-coa [Hepatocyte Mitochondrium] + carnitin [Hepatocyte Mitochondrium] (catalysed by CPT2 [Hepatocyte Mitochondrium])
- acyl-coa [Hepatocyte Mitochondrium] => acyl-coa [Hepatocyte Mitochondrium] (transport)
- acyl-coa [Hepatocyte Mitochondrium] + fad [Hepatocyte Mitochondrium] => 2-enoyl-coa [Hepatocyte Mitochondrium] + fadh2 [Hepatocyte Mitochondrium] (catalysed by acyl-coa-dehydrogenase (ACADL:ACADS:ACADM:ACADVL) {Family} [Hepatocyte Mitochondrium], beta oxidation regulation [Hepatocyte Mitochondrium])
- 2-enoyl-coa [Hepatocyte Mitochondrium] + h2o [Hepatocyte Mitochondrium] => 3-hydroxyacyl-coa [Hepatocyte Mitochondrium] (catalysed by EHHADH [Hepatocyte Mitochondrium])
- 3-hydroxyacyl-coa [Hepatocyte Mitochondrium] + nad+ [Hepatocyte Mitochondrium] => 3-ketoacyl-coa [Hepatocyte Mitochondrium] + nadh [Hepatocyte Mitochondrium] + ros [Hepatocyte Mitochondrium] (catalysed by HADH [Hepatocyte Mitochondrium])
- ros [Hepatocyte Mitochondrium] => ros [Hepatocyte] (transport)
- carnitin [Hepatocyte Mitochondrium] => carnitin [Hepatocyte] (transport; catalysed by CAT [Hepatocyte Mitochondrium])
- acyl-coa [Hepatocyte] + carnitin [Hepatocyte] => acylcarnitin [Hepatocyte] + coa [Hepatocyte] (catalysed by carnitin-acyltransferase 1 (CPT1B:CPT1C:CPT1A) {Family} [Hepatocyte Mitochondrium])
- citrate [Hepatocyte] + coa [Hepatocyte] + atp [Hepatocyte] => acetyl-coa [Hepatocyte] + oxalacetate [Hepatocyte] + phosphate [Hepatocyte] + adp [Hepatocyte] (catalysed by ACLY [Hepatocyte])
- fatty acids [Hepatocyte] + coa [Hepatocyte] => acyl-coa [Hepatocyte] (catalysed by acyl-coa-synthetase (ACSL1:ACSL3:ACSL5) {Family} [Hepatocyte]; inhibited by ACOT1 [Hepatocyte])
- acetyl-coa [Hepatocyte] + co2 [Hepatocyte] + atp [Hepatocyte] => malonyl-coa [Hepatocyte] + adp [Hepatocyte] + phosphate [Hepatocyte] (catalysed by acetyl-coa carboxylase (ACACA:ACACB) {Family} [Hepatocyte])
- malonyl-coa [Hepatocyte] => palmitate [Hepatocyte] (catalysed by FASN [Hepatocyte], de novo lipogenesis regulation [Hepatocyte])
- palmitate [Hepatocyte] => fatty acids [Hepatocyte]
- fatty acids [Hepatocyte] inhibits de novo lipogenesis regulation [Hepatocyte]
- fatty acids [Hepatocyte] => ros [Hepatocyte] (catalysed by CYP2E1 [Hepatocyte])
- PPARG gene [Hepatocyte nucleus] => PPARG mRNA [Hepatocyte nucleus] (transcription; catalysed by thiazolidinediones, lipid accumulation [Hepatocyte], fatty acids [Hepatocyte], GHRL)
- PPARG mRNA [Hepatocyte nucleus] => PPARG [Hepatocyte] (translation)
- FASN gene [Hepatocyte nucleus] => FASN mRNA [Hepatocyte nucleus] (transcription; catalysed by THRB [Hepatocyte nucleus], PPARG [Hepatocyte]; PMID 37313239, 37987033)
- ACACA gene [Hepatocyte nucleus] => ACACA mRNA [Hepatocyte nucleus] (transcription; catalysed by THRB [Hepatocyte nucleus], PPARG [Hepatocyte]; PMID 37313239, 37987033)
- PPARG [Hepatocyte] activates de novo lipogenesis regulation [Hepatocyte] (PMID 36688873)
- PPARG [Hepatocyte] activates ACLY [Hepatocyte] (PMID 37987033)
- FASN mRNA [Hepatocyte nucleus] => FASN [Hepatocyte] (translation)
- ACACA mRNA [Hepatocyte nucleus] => ACACA [Hepatocyte] (translation)
- cholesterol [Hepatocyte] + acyl-coa [Hepatocyte] => cholesterol esters [Hepatocyte] (catalysed by SOAT1 [Hepatocyte])
- acylcarnitin [Hepatocyte] => acylcarnitin [Hepatocyte Mitochondrium] (transport; catalysed by CAT [Hepatocyte Mitochondrium])
- citrate [Hepatocyte Mitochondrium] => citrate [Hepatocyte] (transport)
- citrate [Hepatocyte Mitochondrium] => tca [Hepatocyte Mitochondrium]
- glucose [Hepatocyte] => glycogen [Hepatocyte] (catalysed by glycogen synthesis regulation [Hepatocyte]; PMID 21641554)
- glycogen [Hepatocyte] + plp [Hepatocyte] => glucose [Hepatocyte] (catalysed by glycogenolysis regulation [Hepatocyte]; PMID 31545302)
- glucose [Hepatocyte] activates de novo lipogenesis regulation [Hepatocyte]
- SLC2A2_export [Hepatocyte] and glucose [Hepatocyte] inhibits SLC2A2_import [Hepatocyte]
- glucose [Hepatocyte] inhibits gluconeogenesis regulation [Hepatocyte] (PMID 28868790)
- glucose [Hepatocyte] => glucose (transport; catalysed by SLC2A2_export [Hepatocyte]; PMID 30016852)
- glucose => glucose [Hepatocyte] (transport; catalysed by SLC2A2_import [Hepatocyte]; PMID 30016852)
- glucose inhibits SLC2A2_export [Hepatocyte] (PMID 20009031)
- keton bodies (acetoacetate:β-Hydroxybutyrat) {family} [Hepatocyte] => keton bodies (acetoacetate:β-Hydroxybutyrat) {family} (PMID 21641554)
- n-acetylglutamate [Hepatocyte] activates urea cycle enzymes (ARG:OTC) {family} [Hepatocyte] (PMID 30360490)
- n-acetylglutamate [Hepatocyte] activates GLS2 [Hepatocyte] (PMID 30360490)
- carnitine [Hepatocyte] activates IGF1 (PMID 23497226)
- IGF1 inhibits GH (PMID 29546874)
- IGF1 activates ALB (PMID 16024131)
- IGF1 inhibits GLUL [Hepatocyte] (PMID 17368308)
- GH inhibits de novo lipogenesis regulation [Hepatocyte]
- GH activates IGF1 [Hepatocyte] (PMID 29546874)
- IGF1 [Hepatocyte] => IGF1 (transport)
- zn2+ activates urea cycle enzymes (ARG:OTC) {family} [Hepatocyte] (PMID 26626635)
- ethanol => ethanol [Hepatocyte] (transport; PMID 20522896)
- ethanol [Hepatocyte] inhibits testosterone (PMID 28557005)
- ethanol [Hepatocyte] => acetaldehyde [Hepatocyte] (PMID 29234200)
- ethanol [Hepatocyte] inhibits IGF1 [Hepatocyte] (PMID 28462693)
- testosterone => testosterone [Hepatocyte]
- testosterone [Hepatocyte] activates GLUL [Hepatocyte] (PMID 17368308)
- acetaldehyde [Hepatocyte] => acetyl-coa [Hepatocyte Mitochondrium] + atp [Hepatocyte] (PMID 23101976, 9028626)
- acetaldehyde [Hepatocyte] inhibits urea cycle enzymes (ARG:OTC) {family} [Hepatocyte] (PMID 29234200)
- baiba inhibits de novo lipogenesis regulation [Hepatocyte]
- ketogenic aminoacids (lysine:leucine:isoleucin:tyrosin:phenylalanin:tryptophan) {family} => ketogenic aminoacids (leucine:lysine:isoleucin:tryptophan:phenylalanin:tyrosin) {family} [Hepatocyte]
- ADIPOQ activates ADIPOR2 [Hepatocyte]
- ADIPOR2 [Hepatocyte] inhibits gluconeogenesis regulation [Hepatocyte]
- ADIPOR2 [Hepatocyte] activates beta oxidation regulation [Hepatocyte Mitochondrium] (PMID 22450341)
- atp [Hepatocyte] inhibits beta oxidation regulation [Hepatocyte Mitochondrium]
- fats (EPA:DHA:arachidonic acid:fatty acids:Cholesterol:TAG) {family} => fats (EPA:DHA:arachidonic acid:fatty acids:Cholesterol:TAG) {family} [Hepatocyte] (catalysed by APOB and LRP1 [Hepatocyte]; inhibited by LSEC capillarisation)
- fats (TAG:Cholesterol:cholesterol esters) {family} => fats (TAG:Cholesterol:cholesterol esters) {family} [Hepatocyte] (transport; catalysed by APOB and LRP1 [Hepatocyte]; inhibited by LSEC capillarisation)
- lactate activates acidosis (PMID 15308499)
- lactate => lactate [Hepatocyte] (transport; PMID 31545302)
- lactate [Hepatocyte] => pyruvate [Hepatocyte] (catalysed by LDH [Hepatocyte]; PMID 31545302)
- TAG => fatty acids [Hepatocyte] + glycerol [Hepatocyte] (catalysed by LIPC [Hepatocyte])
- INS activates GLUL [Hepatocyte] (PMID 17368308)
- INS activates INSR [Hepatocyte]
- INSR [Hepatocyte] activates de novo lipogenesis regulation [Hepatocyte]
- INSR [Hepatocyte] inhibits vldl production [Hepatocyte] (PMID 18927507)
- INSR [Hepatocyte] inhibits ketogenesis regulation [Hepatocyte] (PMID 26964834)
- INSR [Hepatocyte] inhibits glycogenolysis regulation [Hepatocyte] (PMID 26964834)
- INSR [Hepatocyte] activates glycogen synthesis regulation [Hepatocyte] (PMID 26964834)
- INSR [Hepatocyte] inhibits gluconeogenesis regulation [Hepatocyte] (PMID 26964834)
- INSR [Hepatocyte] activates insulin resistance [Hepatocyte]
- INSR [Hepatocyte] inhibits CYP2E1 [Hepatocyte]
- glycogenolysis regulation [Hepatocyte] inhibits glycogen [Hepatocyte] (PMID 32119304)
- insulin resistance [Hepatocyte] inhibits INSR [Hepatocyte] (tags:probabilistic)
- GCG activates ketogenesis regulation [Hepatocyte] (PMID 33792899)
- GCG activates glycogenolysis regulation [Hepatocyte] (PMID 33792899)
- GCG inhibits glycolysis regulation [Hepatocyte] (PMID 33792899)
- GCG inhibits glycogen synthesis regulation [Hepatocyte] (PMID 33792899)
- Resmetirom activates THRB [Hepatocyte nucleus] (PMID 37313239)
- CPT1A gene [Hepatocyte nucleus] => CPT1A mRNA [Hepatocyte nucleus] (transcription; catalysed by THRB [Hepatocyte nucleus]; PMID 37313239)
- CYP7A1 gene [Hepatocyte nucleus] => CYP7A1 mRNA [Hepatocyte nucleus] (transcription; catalysed by THRB [Hepatocyte nucleus]; PMID 37313239)
- HMGCR gene [Hepatocyte nucleus] => HMGCR mRNA [Hepatocyte nucleus] (transcription; catalysed by THRB [Hepatocyte nucleus]; PMID 37313239)
- LDLR gene [Hepatocyte nucleus] => LDLR mRNA [Hepatocyte nucleus] (transcription; catalysed by THRB [Hepatocyte nucleus]; PMID 37313239)
- ACADM gene [Hepatocyte nucleus] => ACADM mRNA [Hepatocyte nucleus] (transcription; catalysed by THRB [Hepatocyte nucleus]; PMID 37313239)
- PDK4 gene [Hepatocyte nucleus] => PDK4 mRNA [Hepatocyte nucleus] (transcription; catalysed by THRB [Hepatocyte nucleus]; PMID 37313239)
- UCP2 gene [Hepatocyte nucleus] => UCP2 mRNA [Hepatocyte nucleus] (transcription; catalysed by THRB [Hepatocyte nucleus]; PMID 37313239)
- DIO1 gene [Hepatocyte nucleus] => DIO1 mRNA [Hepatocyte nucleus] (transcription; catalysed by THRB [Hepatocyte nucleus]; PMID 33306682)
- SHBG gene [Hepatocyte nucleus] => SHBG mRNA [Hepatocyte nucleus] (transcription; catalysed by THRB [Hepatocyte nucleus]; PMID 33306682)
- CPT1A mRNA [Hepatocyte nucleus] => CPT1A [Hepatocyte] (translation)
- CYP7A1 mRNA [Hepatocyte nucleus] => CYP7A1 [Hepatocyte] (translation)
- HMGCR mRNA [Hepatocyte nucleus] => HMGCR [Hepatocyte] (translation)
- LDLR mRNA [Hepatocyte nucleus] => LDLR [Hepatocyte] (translation)
- ACADM mRNA [Hepatocyte nucleus] => ACADM [Hepatocyte] (translation)
- DIO1 mRNA [Hepatocyte nucleus] => DIO1 [Hepatocyte] (translation)
- T4 [Hepatocyte] => T3 [Hepatocyte] (catalysed by DIO1 [Hepatocyte] and Se2+ [Hepatocyte]; PMID 37313239)
- T3 [Hepatocyte] activates THRB [Hepatocyte nucleus] (PMID 37313239)
- T3 [Hepatocyte] inhibits local hypothyreodism [Hepatocyte]
- T3 [Hepatocyte] => T2 [Hepatocyte] (catalysed by DIO3 [Hepatocyte] and Se2+ [Hepatocyte]; PMID 25121996)
- T3 [Hepatocyte] => T3 (transport)
- SHBG mRNA [Hepatocyte nucleus] => SHBG [Hepatocyte] (translation)
- alanine => alanine [Hepatocyte] (transport; PMID 31545302)
- LEP activates LEPR [Hepatocyte]
- LEPR [Hepatocyte] inhibits de novo lipogenesis regulation [Hepatocyte]
- LEPR [Hepatocyte] activates beta oxidation regulation [Hepatocyte Mitochondrium]
- LEPR [Hepatocyte] inhibits glycogenolysis regulation [Hepatocyte]
- LEPR [Hepatocyte] activates leptin resistance [Hepatocyte]
- leptin resistance [Hepatocyte] inhibits LEPR [Hepatocyte] (tags:probabilistic)
- T4 [Hepatocyte] => rT3 [Hepatocyte] (catalysed by DIO3 [Hepatocyte] and Se2+ [Hepatocyte]; PMID 37313239)
- Hypothyroidism inhibits T4
- Hypothyroidism activates TSH (High level TSH in Hypothyroidism to compensate for low FT3/FT4)
- T4 => T4 [Hepatocyte] (transport)
- TSH activates TSHR [Hepatocyte]
- HMGCR gene [Hepatocyte nucleus] => HMGCR mRNA [Hepatocyte nucleus] (transcription; inhibited by TSHR [Hepatocyte])
- SREBF1 gene [Hepatocyte nucleus] => SREBF1 mRNA [Hepatocyte nucleus] (transcription; catalysed by TSHR [Hepatocyte]; PMID 25533663)
- SREBF1 mRNA [Hepatocyte nucleus] => SREBF1 [Hepatocyte] (translation)
- LCAT gene [Hepatocyte nucleus] => LCAT mRNA [Hepatocyte nucleus] (transcription)
- LCAT mRNA [Hepatocyte nucleus] => LCAT [Hepatocyte] (translation)
- LCAT [Hepatocyte] => LCAT (transport)
- prä-hdl (fats (TAG:cholesterol) {family}:apolipoproteins (APOA1:APOE) {family}) => hdl (fats (cholesterol esters:TAG:Cholesterol) {family}:apolipoproteins (APOA1:APOE) {family}) (catalysed by LCAT and APOA1)
- hdl (fats (cholesterol esters:TAG:Cholesterol) {family}:apolipoproteins (APOA1:APOE) {family}) + cholesterol [macrophage/foam cell] => hdl (fats (TAG:cholesterol esters:cholesterol) {family}:apolipoproteins (APOA1:APOE) {family}) (catalysed by ABCA1 [macrophage/foam cell])
- TAG activates lipid accumulation [Hepatocyte] (tags:probabilistic)
- APOA1 [Hepatocyte] + fats (TAG:cholesterol) {family} [Hepatocyte] + APOE [Hepatocyte] => prä-hdl (fats (TAG:cholesterol) {family}:apolipoproteins (APOA1:APOE) {family}) (association; catalysed by ABCA1 [Hepatocyte])
- fats (TAG:cholesterol esters:cholesterol) {family} => fats (cholesterol:TAG:cholesterol esters) {family} [Hepatocyte] (transport; catalysed by SCARB1 [Hepatocyte]; inhibited by LSEC capillarisation)
- fats (TAG:cholesterol) {family} => fats (TAG:cholesterol) {family} [Hepatocyte] (transport; catalysed by LDLR [Hepatocyte] and APOB; inhibited by LSEC capillarisation)
- stellate cell activation [hepatic stellate cell] inhibits DIO1 [Hepatocyte]
- stellate cell activation [hepatic stellate cell] activates DIO3 [Hepatocyte]
- Cholesterol => cholesterol esters
- cholesterol esters => cholesterol esters (transport; PMID 24293641)
- TAG => TAG (transport; PMID 24293641)

Genes: ACSL1, CPT1B, CPT1C, CPT1A, OTC, ACADL, ACADS, ACADM, ACADVL, ACAA2, ACAA1, ACACA, ACACB, ACSL3, ACSL5, APOB, APOE, APOA1, IGF1, ALB, CS, ACLY, GLS2, GLUD1, INS, GPT, EHHADH, GLUL, PDP1, GATM, GCG, LIPC, SOAT1, GK, ACOT1, CAT, CPT2, HADH, FASN, GPAM, DGAT1, AGPAT1, INSR, CYP2E1, LEPR, LEP, ADIPOQ, TM6SF2, THRB, CYP7A1, HMGCR, LDLR, PDK4, UCP2, DIO1, DIO3, ADIPOR2, SHBG, TSHR, SREBF1, PPARG, GHRL, ABCA1, SCARB1, LCAT, LRP1, MTTP

Small molecules and drugs: acetoacetate, β-Hydroxybutyrat, leucine, lysine, isoleucin, tyrosin, phenylalanin, tryptophan, TAG, EPA, DHA, arachidonic acid, fatty acids, Cholesterol, cholesterol, cholesterol esters, pyruvate, acetyl-coa, glycogen, glutamate, alphakg, malonyl-coa, oxalacetate, citrate, testosterone, ethanol, zn2+, acetaldehyde, 2-enoyl-coa, acylcarnitin, glucose, lactate, 3-hydroxyacyl-coa, 3-ketoacyl-coa, nh4+, glutamine, n-acetylglutamate, nad+, nadh, h2o, atp, adp, phosphate, co2, coa, fad, fadh2, carnitin, baiba, creatine, carnitine, ornithine, urea, carbomyl phosphate, citrulline, gaa, no, arginine, glycin, methionine, glycerol, glycerol-3-phosphate, acyl-coa, tca, palmitate, tpp, ros, plp, alanine, T4, Resmetirom, T3, rT3, Se2+, T2, TSH, thiazolidinediones

Outcomes and processes: glycolysis regulation, gluconeogenesis regulation, glycogenolysis regulation, glycogen synthesis regulation, vldl production, beta oxidation regulation, de novo lipogenesis regulation, aa usage regulation, ketogenesis regulation, acidosis, insulin resistance, leptin resistance, Hypothyroidism, cholesterol efflux, cholesterol reuptake, local hypothyreodism, LSEC capillarisation, stellate cell activation, lipid accumulation, hyperammonemia